SRS2 (SGD:S000003628)
GO-CAM causal activity model. Organism: Saccharomyces cerevisiae S288C.

Annotated activities:
- SRS2 has 3'-5' DNA helicase activity [direct assay: PMID 8419328]
- SRS2 has 3'-5' DNA helicase activity; part of double-strand break repair via break-induced replication [mutant phenotype: PMID 29176630]
- SRS2 has enzyme activator activity; input MUS81 [direct assay: PMID 25765656]
- SRS2 acts in double-strand break repair via nonhomologous end joining [direct assay: PMID 10908335]
- SRS2 acts in DNA recombinase disassembly (part of meiosis I) [mutant phenotype: PMID 23770697]
- SRS2 acts in negative regulation of DNA recombination [mutant phenotype: PMID 23770697]
- SRS2 acts in obsolete DNA duplex unwinding [direct assay: PMID 18440969]
- SRS2 acts in DNA recombinase disassembly [direct assay: PMID 12748644]
- SRS2 acts in negative regulation of double-strand break repair via homologous recombination [direct assay: PMID 19595720]
- SRS2 acts in DNA protection [mutant phenotype: PMID 31168653]
- SRS2 acts in DNA repair [genetic interaction: PMID 7768432]
- SRS2 has protein binding; input RAD51 [physical interaction: PMID 31142613]
Other statements:
- SRS2 (located in nucleus) [direct assay: PMID 19506039]